Regulated entity: SPAG5
Type: protein
Organism: Homo sapiens
Identifier: Q96R06
Protein name: Sperm-associated antigen 5

Curated causal relations that act on it:
1. AURKA (Aurora kinase A) up-regulates the activity of SPAG5 by phosphorylation at Ser115 (ISSTPKTsEEAVDPL).
  Evidence (PMID 25009111; Homo sapiens, HEK-293T cell): We report here that Astrin acts as a mitotic phosphoprotein, and Aurora-A phosphorylates Astrin at Ser(115). The phosphorylation-deficient mutant Astrin S115A abnormally activates spindle assembly checkpoint and delays mitosis progression, decreases spindle stability, and induces chromosome misalignment. Mechanistic analyses reveal that Astrin phosphorylation mimicking mutant S115D, instead of S115A, binds and induces ubiquitination and degradation of securin, which sequentially activates Separase, an enzyme required for the separation of sister chromatids.
2. GSK3B (Glycogen synthase kinase-3 beta) up-regulates SPAG5 by phosphorylation at Thr937 (ADEEPEStPVPLLGS), Thr978 (AEMSIMTtELQSLCS), Thr111 (PIPQISStPKTSEEA), Ser974 (EESLAEMsIMTTELQ).
  Evidence (PMID 18055457; Homo sapiens): Astrin acts as a substrate for gsk3beta and is phosphorylated at thr-111, thr-937 ((s/t)p motif) and ser-974/thr-978 ((s/t)xxx(s/t)-p motif;p is a phosphorylatable residue). Inhibition of gsk3beta impairs spindle and kinetochore accumulation of astrin and spindle formation at mitosis, suggesting that astrin association with the spindle microtubule and kinetochore may be dependent on phosphorylation by gsk3beta
3. PLK1 (Serine/threonine-protein kinase PLK1) up-regulates the activity of SPAG5 by phosphorylation.
  Evidence (PMID 33288550; Homo sapiens): Phosphorylation of the astrin N-terminal domain by Plk1 contributes to kinetochore–microtubule attachment stability. Taken together with the localisation data in XREF_FIG B, these data suggest that the presence of the Plk1 phosphorylated astrin N-terminus promotes the accumulation of the astrin complex at attached kinetochores, without which attachments appear more prone to dissociate.
4. CDC14A (Dual specificity protein phosphatase CDC14A) down-regulates the activity of SPAG5 by dephosphorylation.
  Evidence (PMID 27325694; Homo sapiens): We also demonstrate that Cdc14A dephosphorylates Astrin, and therefore the overexpression of Cdc14A sequesters Astrin in the centrosome and results in aberrant chromosome alignment.
5. MID2 (E3 ubiquitin-protein ligase MID2) destabilizes SPAG5 by ubiquitination at Lys409 (QTGLVGTkHSTSETE).
  Evidence (PMID 26748699; Homo sapiens): These data indicated that Mid2 was ubiquitinating Astrin at K409 and targeting Astrin for degradation during cytokinesis.